MNXR172768: prostaglandin-endoperoxide synthase

Reaction: Reduced acceptor (MNXM1102420) + (8Z,11Z,14Z)-eicosatrienoate (MNXM1370278) + 2 O2 (MNXM735438) = Unknown (MNXM1104963) + Acceptor (MNXM8975) + H2O (WATER)
Not balanced or not checked.
Compounds:
- Reduced acceptor (MNXM1102420; sabiorkM:3063)
- (8Z,11Z,14Z)-eicosatrienoate (MNXM1370278; chebi:71589), C20H33O2, charge -1, SMILES CCCCC/C=C\C/C=C\C/C=C\CCCCCCC(=O)[O-]
- O2 (MNXM735438; chebi:15379), O2, charge 0, SMILES O=O
- Unknown (MNXM1104963; sabiorkM:7)
- Acceptor (MNXM8975; keggC:C00028)
- H2O (WATER; mnx:WATER), H2O, charge 0, SMILES [H]O[H]
EC numbers: 1.14.99.1 (prostaglandin-endoperoxide synthase)

The same reaction in each source database:
- SABIO-RK 14966: 2 O2 + Reduced acceptor + 8,11,14-Eicosatrienoate = Unknown + H2O + Acceptor
